Propiolactone
KEGG compound C19297
Also called: beta-Propiolactone

Properties:
* Formula: C3H4O2
* Exact mass: 72.0211
* Mol weight: 72.06

Comment:
* Same as: D05630

Cross-references:
* CAS: 57-57-8
* PubChem: 124489969
* ChEBI: 49073
